Organism: Homo sapiens

## Function
Accessory subunit of the mitochondrial membrane respiratory chain NADH dehydrogenase (Complex I), that is believed not to be involved in catalysis. Complex I functions in the transfer of electrons from NADH to the respiratory chain. The immediate electron acceptor for the enzyme is believed to be ubiquinone

## Reactions catalysed
Choline => Betaine

Enzyme or complex: betaine aldehyde dehydrogenase (NADH dehydrogenase [ubiquinone] 1 alpha subcomplex subunit 8, NDUFA8, UniProt P51970)